Kdo8N-lipid IV(A) with laurate (cpd17024) in ModelSEED biochemistry

formula C88H161N3O30P2, charge 0, mass 1801.0

Formed in:
- Dodecanoyl-ACP + Kdo8N-lipid IV(A) <=> ACP + Kdo8N-lipid IV(A) with laurate (rxn13695)
Consumed in:
- Myristoyl-ACP + Kdo8N-lipid IV(A) with laurate <=> ACP + Kdo8N-lipid (A) (rxn13696)